tBHQ attenuates podocyte injury in diabetic nephropathy by inhibiting NADPH oxidase-derived ROS generation via the Nrf2/HO-1 signalling pathway
tBHQ attenuates podocyte injury in diabetic nephropathy by inhibiting NADPH oxidase-derived ROS generation via the Nrf2/HO-1 signalling pathway. Ting Liu, et al. Heliyon. 2022 Sep;8(9):e10515. PMC9479023, F8

The hypothetical mechanisms illustrating that activation of the Nrf2/HO-1 signalling pathway with tBHQ attenuates podocyte injury in diabetic nephropathy by inhibiting NADPH oxidase-derived ROS generation. HG exposure inhibits the Nrf2/HO-1 antioxidant signalling pathway and enhances NADPH oxidase activity, which eventually leads to ROS overproduction and cell apoptosis. However, tBHQ upregulates the Nrf2/HO-1 antioxidant signalling pathway, which subsequently inhibits NADPH oxidase-derived ROS generation, thereby alleviating hyperglycaemia-induced podocyte apoptosis.

Automatic matches of the figure's words to Mus musculus gene names (unchecked): Keap1, 106821731, tu
